pyrachlostrobin
Chrysemys picta, Comparative Toxicogenomics Database, MeSH C513428

Interactions in context:
- pyrachlostrobin binds to and results in increased activity of THRA protein (PMID 33049310)
